RHEA:68804: kojibiose + H2O = alpha-D-glucose + D-glucose

Left side:
- kojibiose [α-D-Glcp-(1→2)-D-Glcp]: CHEBI:142460; formula C12H22O11, charge 0; SMILES OC[C@H]1O[C@H](O[C@H]2C(O)O[C@H](CO)[C@@H](O)[C@@H]2O)[C@H](O)[C@@H](O)[C@@H]1O
- H2O [water]: CHEBI:15377; formula H2O, charge 0; SMILES O
Right side:
- alpha-D-glucose [α-D-glucose]: CHEBI:17925; formula C6H12O6, charge 0; SMILES OC[C@H]1O[C@H](O)[C@H](O)[C@@H](O)[C@@H]1O
- D-glucose [D-glucopyranose]: CHEBI:4167; formula C6H12O6, charge 0; SMILES OC[C@H]1OC(O)[C@H](O)[C@@H](O)[C@@H]1O
Reaction SMILES (left to right): OC[C@H]1O[C@H](O[C@H]2C(O)O[C@H](CO)[C@@H](O)[C@@H]2O)[C@H](O)[C@@H](O)[C@@H]1O.[H]O[H]>>OC[C@H]1O[C@H](O)[C@H](O)[C@@H](O)[C@@H]1O.OC[C@H]1OC(O)[C@H](O)[C@@H](O)[C@@H]1O
Status: approved, chemically balanced.

Enzymes curated in Swiss-Prot (1 proteins, 1 organisms):
- Homo sapiens (Human): MGAM, Maltase-glucoamylase (O43451; physiological direction left-to-right; experimental; PMID:27480812)

Literature: PMID:27480812
